Zinc metalloproteinase/disintegrin (UniProt Q98995, HMDBP13498)

Organism: Macrovipera lebetinus
EC: 3.4.24.-
Specific function: fibrinolytic and fibrinogenolytic metalloproteinase that hydrolyzes the Aalpha-chain and more slowly the Bbeta-chain of fibrin and fibrinogen. Its fibrinolytic activity is direct, without any plasminogen activation. Also hydrolyzes casein and B-chain of oxidized insulin. Inhibits ADP-induced and collagen-induced platelet aggregation. Shows low hemorrhagic activity. Cleaves the plasma proteinase inhibitors alpha(2)-macroglobulin (A2M) and pregnancy zone protein (PZP), and is inhibited by them. The metalloprotease has no strict P1-P1' specificity requirement. Hydrolysis at sites with a Pro residue at P1 is observed with bradykinin, substance P, PZP and alpha chain fibrinogen (FGA) (PubMed:11910177).poor inhibitor of platelet aggregation. The disintegrin inhibits the adhesion of the alpha-4/beta-1 (ITGA4/ITGB1) integrin to VCAM-1. Inhibition on alpha-2b/beta-3 (ITGA2B/ITGB3) is low (By similarity).
Domains: Pep_M12B_propep (PF01562), Reprolysin (PF01421), Disintegrin (PF00200)

Associated metabolites:
Fibrin

Gene Ontology:
Cellular component: extracellular region
Molecular function: metal ion binding; metalloendopeptidase activity; toxin activity

References:
PMID 11910177, PMID 8694817, PMID 2065076, PMID 9678676, PMID 10556563